chrysogine biosynthetic gene cluster (FunBGCs FBGC00353)

Organism: Penicillium rubens Wisconsin 54-1255
Core enzymes: NRPS

Genes, in cluster order
- chyE (PCH_Pc21g12570; CAP96154.1): glutaminase ChyE
- Pc21g12580 (PCH_Pc21g12580; CAP96155.1): hypothetical protein Pc21g12580
- chyH (PCH_Pc21g12590; CAP96156.1): FAD-linked oxidoreductase ChyH
- chyC (PCH_Pc21g12600; CAP96157.1): short-chain dehydrogenase/reductase ChyC
- chyM (PCH_Pc21g12610; CAP96158.1): 2OG-Fe(II)-dependent dioxygenase ChyM
- chyD (PCH_Pc21g12620; CAP96159.1): amidotransferase ChyD
- chyA (PCH_Pc21g12630; CAP96160.1): nonribosomal peptide synthetase ChyA

References: PMID 29196288, doi:10.1128/AEM.02246-17